Glycerol degradation via glycerol kinase pathway in Streptomyces avermitilis (strain ATCC 31267 / DSM 46492 / JCM 5070 / NBRC 14893 / NCIMB 12804 / NRRL 8165 / MA-4680)

Class: Polyol metabolism

Sub-pathway: sn-glycerol 3-phosphate from glycerol
Step 1 of 1: Glycerol kinase 1, gene glpK1 (SAV_6664), UniProt Q828K5, EC 2.7.1.30
  glycerol + ATP = sn-glycerol 3-phosphate + ADP + H(+) [RHEA:21644]
  Regulation: Inhibited by fructose 1,6-bisphosphate (FBP).
  Evidence for the pathway: by sequence model
Step 1 of 1: Glycerol kinase 2, gene glpK2 (SAV_6963), UniProt Q827G1, EC 2.7.1.30
  glycerol + ATP = sn-glycerol 3-phosphate + ADP + H(+) [RHEA:21644]
  Regulation: Inhibited by fructose 1,6-bisphosphate (FBP).
  Evidence for the pathway: by sequence model
Step 1 of 1: Glycerol kinase 3, gene glpK3 (SAV_7201), UniProt Q826J2, EC 2.7.1.30
  glycerol + ATP = sn-glycerol 3-phosphate + ADP + H(+) [RHEA:21644]
  Regulation: Inhibited by fructose 1,6-bisphosphate (FBP).
  Evidence for the pathway: by sequence model
